Pathway figure: PD-1 and CTLA-4 play distinct roles in regulating T cell immunity
Paper: Targeting the PD-1/B7-H1(PD-L1) pathway to activate anti-tumor immunity. Suzanne L. Topalian, et al. Curr Opin Immunol. ;24(2):207-212. PMC3319479, F1
Text mining of the figure suggests these Homo sapiens genes: PDCD1, MBNL1, CD80, CD28, CD86, CTLA4

Caption: PD-1 and CTLA-4 play distinct roles in regulating T cell immunity. CTLA-4 modulates the early phases of activation of naïve or memory T cells in response to TCR stimulation by MHC-peptide complexes displayed by antigen presenting cells (“signal 1”). In contrast, PD-1 is expressed on antigen-experienced T cells in the periphery, and serves to limit the activity of T cells at the time of an inflammatory response, thereby protecting normal tissues from collateral destruction. DC, dendritic cell.
